CC2D1A (coiled-coil and C2 domain containing 1A)
Signalling relations curated in SPIKE. Organism: Homo sapiens.

Interacts with: PDPK1 [PMID 18662999]; EGFR [PMID 18662999]